Possible Homo sapiens genes, matched automatically to the figure's text: CYP11A1, CLOCK, CYP17A1, EGFR, HSD17B3, AR, FSHR

Caption: Effects of LH on spermatogenesis, LCs, and sperm cells. LCs originate from fibroblasts or lymphatic endothelial cells. LH can promote testosterone synthesis in LCs, as well as their proliferation, differentiation, and regulation of the biological clock. Upon LH binding to LHR on the surface of ALCs, multiple pathways are initiated, leading to the synthesis of StAR protein located on the mitochondrial membrane. StAR protein facilitates the transfer of cholesterol into mitochondria, where it is converted into pregnenolone by CYP11A1. Pregnenolone undergoes conversion to dehydroepiandrosterone by CYP17A1, which further metabolizes into androstenedione by 3βHSD1 or into progesterone by 3βHSD2 before being converted into androstenedione by CYP17A1. Androstenedione is then synthesized into testosterone by 17βHDS3. Testosterone enters LCs and binds to androgen receptors (ARs), causing dissociation of heat shock proteins. Activated ARs translocate to the nucleus and bind to ARE elements, initiating gene transcription (classical pathway). Activated ARs can also activate MAPK kinase activity through EGFR activation, phosphorylating CREB protein to activate gene transcription (non-classical pathway). Through a series of pathways, this ultimately promotes spermatocyte meiosis, maturation, release, formation, and maintenance of the blood–testis barrier and the development of spermatogonial stem cells. LHR is also present on spermatocytes, suggesting that LH may regulate processes such as sperm energy acquisition, morphological changes, and motility. Figure support was provided by Figdraw (www.figdraw.com)
Paper: Luteinizing Hormone Regulates Testosterone Production, Leydig Cell Proliferation, Differentiation, and Circadian Rhythm During Spermatogenesis. Tian Lei, et al. Int J Mol Sci. 2025 Apr;26(8). PMC12027374, F2
Pathway figure: LH on spermatogenesis, LCs, and sperm cells
